Target: TFAP2A
Organism: Homo sapiens
Identifier: P05549
Protein name: Transcription factor AP-2-alpha

Regulation collected from pathway and interaction resources:
1. PRKAA2 (5'-AMP-activated protein kinase catalytic subunit alpha-2) activates TFAP2A [PhosphoSite, REACH, SIGNOR, iPTMnet; PMID 27391154, 22561688]
2. CASP6 (Caspase-6) activates TFAP2A [HPRD, Wang; PMID 11438643]
3. CSNK2A1 (Casein kinase II subunit alpha) activates TFAP2A [ELM, PhosphoSite, SIGNOR, iPTMnet; PMID 21777522]
4. NFIC (Nuclear factor 1 C-type) acts on TFAP2A [SPIKE; PMID 8692702]
5. PRKACA (cAMP-dependent protein kinase catalytic subunit alpha) activates TFAP2A [HPRD, PhosphoSite, SIGNOR, iPTMnet, phosphoELM; PMID 10037142]
6. PRKD1 (Serine/threonine-protein kinase D1) acts on TFAP2A [PhosphoSite, RLIMS-P, iPTMnet; PMID 18845787]
7. Signalling regulators without a cited paper, each activates TFAP2A: CREBBP, DCUN1D1, EDN1, ETS1, NRAS, TNF [Wang]; MAPK11, MAPK14, MAPK7 [Cui2007, Wang]
8. TFAP2A (Transcription factor AP-2-alpha) induces transcription of TFAP2A [ExTRI, FANTOM4, NFIRegulomeDB, PAZAR, RegNetwork, TRED, DoRothEA confidence A; PMID 10588870, 10645007, 10704285, 10966787, 11373277, 11406275, 12072434, 16520390, 17525739, 18472212, 19115315, 20195529, 20675573, 20805990, 21047783, 22745243, 7517240, 9154804, 9632718, 9758708, 9858544, 8692702]
9. KLF12 (Krueppel-like factor 12) represses transcription of TFAP2A [ExTRI, FANTOM4, TRRUST, DoRothEA confidence A; PMID 10704285, 11373277, 9858544]
10. CREB1 (Cyclic AMP-responsive element-binding protein 1) represses transcription of TFAP2A [ExTRI, GEREDB, NTNU.Curated, TFactS; PMID 20805990]
11. E2F1 (Transcription factor E2F1) represses transcription of TFAP2A [ExTRI, NTNU.Curated, ReMap, TFactS, DoRothEA confidence D; PMID 20805990]
12. ETS1 (Protein C-ets-1) induces transcription of TFAP2A [ExTRI, FANTOM4, NTNU.Curated, RegNetwork, TRED, TRRUST, DoRothEA confidence A; PMID 12843180]
13. NFIC (Nuclear factor 1 C-type) induces transcription of TFAP2A [DoRothEA-A, NFIRegulomeDB, PAZAR, RegNetwork, TRED, DoRothEA confidence A; PMID 8692702]
14. NR2F2 (COUP transcription factor 2) induces transcription of TFAP2A [ExTRI, GEREDB, NTNU.Curated, TRRUST, DoRothEA confidence D; PMID 20195529]
15. POU2F1 (POU domain, class 2, transcription factor 1) induces transcription of TFAP2A [DoRothEA-A, NFIRegulomeDB, PAZAR, RegNetwork, TRED, DoRothEA confidence A; PMID 8692702]
16. RARA (Retinoic acid receptor alpha) induces transcription of TFAP2A [ExTRI, HOCOMOCO, NTNU.Curated, ReMap, DoRothEA confidence C; PMID 20195529]
17. RXRA (Retinoic acid receptor RXR-alpha) induces transcription of TFAP2A [ExTRI, NTNU.Curated; PMID 20195529]
18. YY1 (Transcriptional repressor protein YY1) induces transcription of TFAP2A [TRRUST, DoRothEA confidence D; PMID 18218085]
19. hsa-miR-135a targets the mRNA of TFAP2A [ncRDeathDB; PMID 25322930]
20. hsa-miR-200b* targets the mRNA of TFAP2A [ncRDeathDB; PMID 22194984]
21. hsa-miR-200b-3p targets the mRNA of TFAP2A [ncRDeathDB; PMID 22194984]
22. hsa-miR-200c targets the mRNA of TFAP2A [ncRDeathDB; PMID 22194984]
23. hsa-miR-200c-5p targets the mRNA of TFAP2A [ncRDeathDB; PMID 22194984]
24. hsa-miR-3960 targets the mRNA of TFAP2A [miRTarBase; PMID 36284637]
25. hsa-miR-429 targets the mRNA of TFAP2A [ncRDeathDB; PMID 22194984]
26. hsa-miR-638 targets the mRNA of TFAP2A [ncRDeathDB; PMID 25650662]
27. Phosphorylation at Ser219 by PRKAA2 [PhosphoSite, REACH, SIGNOR; PMID 22561688]
28. Phosphorylation at Ser239 by PRKACA [HPRD, PhosphoSite, SIGNOR, phosphoELM; PMID 10037142]
29. Phosphorylation at Ser258 by PRKD1 [PhosphoSite, RLIMS-P; PMID 18845787]
30. Phosphorylation at Ser326 by PRKD1 [PhosphoSite]
31. Phosphorylation at Ser429 by CSNK2A1 [PhosphoSite, SIGNOR; PMID 21777522]
32. Binding partners, no direction known: APC [CancerCellMap, HPRD; PMID 15331612]; CITED2 [HINT, HPRD, Lit-BM-17, SPIKE; PMID 11744733, 12586840, 17145710]; CTNNB1 [CancerCellMap, HPRD; PMID 15331612]; DEK [HPRD, SPIKE; PMID 12595566, 16189514]; EP300 [BioGRID, HPRD, Lit-BM-17, SPIKE; PMID 25669978, 12586840, 17145710]; EPS15 [BioGRID, HINT; PMID 9490719, 18524853]; GSTO2 [HINT, HuRI, IntAct; PMID 25910212, 25416956, 31515488, 32296183]; KCTD1 [BioGRID, Lit-BM-17; PMID 33000225, 19115315]; LDLRAP1 [HPRD, SPIKE; PMID 12221107, 16189514]; NPM1 [HINT, HPRD, Lit-BM-17, SPIKE; PMID 17318229, 19074833]; SP1 [BioGRID, HINT, Lit-BM-17; PMID 22182699, 15705965, 19074833]; TP53 [HINT, HPRD, Lit-BM-17, SPIKE; PMID 12226108, 16288208, 16713569]; UBE2I [HINT, IntAct, Lit-BM-17, SPIKE; PMID 12072434, 24835590, 17145710]; YBX1 [HINT, HPRD; PMID 11973333, 9830047]

Intercellular roles and location: intracellular
NetPath pathways: Corticotropin-releasing hormone (CRH)